Organism: Homo sapiens

Subunits:
Protein lin-37 homolog (LIN37, UniProt Q96GY3)
Protein lin-52 homolog (LIN52, UniProt Q52LA3)
Protein lin-54 homolog (LIN54, UniProt Q6MZP7). Component of the DREAM complex, a multiprotein complex that can both act as a transcription activator or repressor depending on the context. In G0 phase, the complex binds to more than 800 promoters and is required for repression of E2F target genes. In S phase, the complex selectively binds to the promoters of G2/M genes whose products are required for mitosis and participates in their cell cycle dependent activation. In the complex, acts as a DNA-binding protein that binds the promoter of CDK1 in a sequence-specific manner.
Protein lin-9 homolog (LIN9, UniProt Q5TKA1). Acts as a tumor suppressor. Inhibits DNA synthesis. Its ability to inhibit oncogenic transformation is mediated through its association with RB1. Plays a role in the expression of genes required for the G1/S transition.
Myb-related protein B (MYBL2, UniProt P10244). Transcription factor involved in the regulation of cell survival, proliferation, and differentiation. Transactivates the expression of the CLU gene.
Histone-binding protein RBBP4 (RBBP4, UniProt Q09028). Core histone-binding subunit that may target chromatin assembly factors, chromatin remodeling factors and histone deacetylases to their histone substrates in a manner that is regulated by nucleosomal DNA. Component of several complexes which regulate chromatin metabolism. These include the chromatin assembly factor 1 (CAF-1) complex, which is required for chromatin assembly following DNA replication and DNA repair; the core histone deacetylase (HDAC) complex, which promotes histone deacetylation and consequent transcriptional repression; the nucleosome remodeling and histone deacetylase complex (the NuRD complex), which promotes transcriptional repression by histone deacetylation and nucleosome remodeling; the PRC2/EED-EZH2 complex, which promotes repression of homeotic genes during development; and the NURF (nucleosome remodeling factor) complex.
Retinoblastoma-like protein 1 (RBL1, UniProt P28749). Key regulator of entry into cell division. Directly involved in heterochromatin formation by maintaining overall chromatin structure and, in particular, that of constitutive heterochromatin by stabilizing histone methylation. Recruits and targets histone methyltransferases SUV420H1 and SUV420H2, leading to epigenetic transcriptional repression. Controls histone H4 'Lys-20' trimethylation. Probably acts as a transcription repressor by recruiting chromatin-modifying enzymes to promoters. Potent inhibitor of E2F-mediated trans-activation. Forms a complex with adenovirus E1A and with SV40 large T antigen. May bind and modulate functionally certain cellular proteins with which T and E1A compete for pocket binding. May act as a tumor suppressor.

Enzyme or complex: LINC complex, S-phase